Kinetic measurements of one enzymatic reaction
Acer pseudoplatanus: beta-fructofuranosidase (EC 3.2.1.26). Source: A novel sucrose synthase pathway for sucrose degradation in cultured sycamore cells (PMID 16664934).
  forward direction; tissue cell suspension culture; pH 7, 25 °C; concentration(Sucrose) 0 to 0.025 M, Km(Sucrose) 0.065 M
Apis mellifera: alpha-glucosidase (EC 3.2.1.20), Q17058. Source: Purification and substrate specificity of honeybee, Apis mellifera L., alpha-glucosidase III (PMID 11515546).
  forward direction; rate law Michaelis-Menten; pH 5.5, 35 °C; kcat 195 s^-1, concentration(unknown compound) 0.0012 mg/ml, Vmax 0.5167 g/(s g, Km(Sucrose) 0.03 M, concentration(Sucrose) 0.01 to 0.05 M, kcat/Km(Sucrose) 6500 M^-1 s^-1
Bacillus sp.: alpha-glucosidase (EC 3.2.1.20).
  forward direction; recombinant; pH 6, 55 °C; concentration(Sucrose) 0 to 0.005 M, Km(Sucrose) 0.0053 M, Vmax 0.00091 mol s^-1 g^-1
Bacillus sp.: alpha-glucosidase (EC 3.2.1.20). Source: Altering substrate specificity of Bacillus sp. SAM1606 alpha-Glucosidase by comparative site-specific mutagenesis (PMID 8999834).
  forward direction; rate law Michaelis-Menten; recombinant; pH 6, 55 °C; Vmax/Km(Sucrose) 0.1357 katal M^-1 g^-1, Km(Sucrose) 0.0069 ± 0.0016 M, Vmax 0.0009367 ± 7.167e-05 katal g^-1
  forward direction
Erwinia rhapontici: alpha-glucosidase (EC 3.2.1.20), palH (Q9AI65). Source: Evolution and biochemistry of family 4 glycosidases: implications for assigning enzyme function in sequence annotations (PMID 19625389).
  forward direction; cofactor NAD+, Mn2+, 1,4-Dithiothreitol; rate law Michaelis-Menten; recombinant; pH 7.5, 25 °C; concentration(NAD+) 0.001 M, concentration(Sucrose) 0 to 0.02 M, kcat 0.2667 s^-1, Vmax 5.167e-06 ± 3.333e-07 mol s^-1 g^-1, concentration(Mn2+) 0.001 M, concentration(1,4-Dithiothreitol) 0.005 M, Km(Sucrose) 0.02211 ± 0.00337 M, concentration(unknown compound) 0.046 mg/ml
Fusobacterium mortiferum: beta-fructofuranosidase (EC 3.2.1.26), Q09122. Source: Sucrose fermentation by Fusobacterium mortiferum ATCC 25557: transport, catabolism, and products (PMID 1533618).
  forward direction; rate law Michaelis-Menten; pH 7, 22 °C; Km(Sucrose) 0.04 M, Vmax 0.0007167 mol s^-1 g^-1
Gluconacetobacter diazotrophicus: levansucrase (EC 2.4.1.10).
  forward direction; rate law Michaelis-Menten; pH 5.8, 30 °C; kcat 60 ± 6.667 s^-1, Km(Sucrose) 0.0118 ± 0.0014 M, concentration(unknown compound) 1e-06 M, kcat/Km(Sucrose) 5167 M^-1 s^-1, concentration(Sucrose) 0.001 to 0.05 M
Klebsiella pneumoniae: beta-fructofuranosidase (EC 3.2.1.26).
  forward direction; recombinant; pH 7.5; Vmax 0.00052 ± 1.833e-05 mol s^-1 g^-1, concentration(Sucrose) 0 to 0.01 M, Km(Sucrose) 0.0203 ± 0.0019 M
Lactobacillus reuteri: beta-fructofuranosidase (EC 3.2.1.26).
  forward direction; rate law Substrate inhibition; recombinant; pH 5.4, 20 °C; kcat/Km(Sucrose) 950 M^-1 s^-1, concentration(Ca2+) 0.001 M, concentration(unknown compound) 0.022 mg/ml, concentration(Sucrose) 0 to 0.25 M, Km(Sucrose) 0.0105 ± 0.001 M, kcat 10 ± 0.3 s^-1, Ki(Sucrose) 1.3 ± 0.1 M
  forward direction; rate law Substrate inhibition; recombinant; pH 5.4, 50 °C; Km(Sucrose) 0.0164 ± 0.001 M, kcat/Km(Sucrose) 5400 M^-1 s^-1, concentration(Ca2+) 0.001 M, kcat 88.9 ± 1.9 s^-1, concentration(Sucrose) 0 to 0.25 M, Ki(Sucrose) 1.2 ± 0.1 M, concentration(unknown compound) 0.0036 mg/ml
Lactococcus lactis subsp. lactis: beta-fructofuranosidase (EC 3.2.1.26), scrB (Q04937). Source: Uptake and metabolism of sucrose by Streptococcus lactis (PMID 6267012).
  forward direction; rate law Michaelis-Menten; pH 6.5, 22 °C; Km(Sucrose) 0.099 to 0.101 M, Vmax 0.000155 to 0.0001717 mol s^-1 g^-1
Phaseolus aureus: beta-fructofuranosidase (EC 3.2.1.26), INVA (P29001). Source: The purification and properties of sucrose synthetase from etiolated Phaseolus aureus seedlings (PMID 4624446).
  forward direction; tissue seedling; rate law Michaelis-Menten; pH 5.5, 25 °C; concentration(Sucrose) 0 to 0.2 M, Km(Sucrose) 0.032 M
Suncus murinus: sucrose alpha-glucosidase (EC 3.2.1.48), SI (O62653). Source: Comparison of sucrase-free isomaltase with sucrase-isomaltase purified from the house musk shrew Suncus murinus (PMID 11341943).
  forward direction; tissue intestinal mucosa; pH 6.5, 37 °C; concentration(Sucrose) 0 to 0.05 M, Vmax 0.0002233 mol s^-1 g^-1, Km(Sucrose) 0.0275 M
Triticum aestivum: beta-fructofuranosidase (EC 3.2.1.26). Source: Wheat invertases : characterization of cell wall-bound and soluble forms (PMID 16664223).
  forward direction; tissue coleoptile; pH 5.5, 37 °C; Km(Sucrose) 0.0035 M, Vmax 5.128e-06 mol/s, concentration(Sucrose) 0 to 0.02 M
  forward direction; tissue coleoptile; pH 5.5, 37 °C; Km(Sucrose) 0.0017 M, concentration(Sucrose) 0 to 0.02 M

Reaction: H2O + Sucrose <-> alpha-D-Glucose + beta-D-Fructose (SABIO-RK)